scg5 (ZFIN:ZDB-GENE-040426-1687)
GO-CAM causal activity model. Organism: Danio rerio.

Other statements:
- scg5 (located in motile cilium) [PMID 25139857]